Data on one enzyme class from the literature (BRENDA)
Reaction: geranylgeranyl diphosphate + 5 isopentenyl diphosphate = 5 diphosphate + all-trans-nonaprenyl diphosphate

Hirooka, K.; Bamba, T.; Fukusaki, E.I.; Kobayashi, A. Cloning and kinetic characterization of Arabidopsis thaliana solanesyl diphosphate synthase (2003), Biochem. J., 370, 679-686.
Organisms: Arabidopsis thaliana
Substrates and products: (2E,6E)-farnesyl diphosphate + 6 isopentenyl diphosphate -> 6 diphosphate + all-trans-nonaprenyl diphosphate (geranylgeranyl diphosphate is preferred over farnesyl diphosphate as allylic substrate; product: the main product is nonaprenyl diphosphate, considerable amounts of geranylgeranyl diphosphate are formed); geranylgeranyl diphosphate + 5 isopentenyl diphosphate -> 5 diphosphate + all-trans-nonaprenyl diphosphate (geranylgeranyl diphosphate is preferred over farnesyl diphosphate as allylic substrate; product: nonaprenyl diphosphate is almost exclusively formed); no activity with farnesyl diphosphate and dimethylallyl diphosphate
KM: 1.61 mM for geranylgeranyl diphosphate (pH 8.0, 30°C); 5.73 mM for (2E,6E)-farnesyl diphosphate (pH 8.0, 30°C); 20 mM for isopentenyl diphosphate (pH 8.0, 30°C, cosubstrate: geranylgeranyl diphosphate); 151 mM for isopentenyl diphosphate (pH 8.0, 30°C, cosubstrate: farnesyl diphosphate)
kcat: 14.7 s-1 for isopentenyl diphosphate (pH 8.0, 30°C, cosubstrate: farnesyl diphosphate); 15 s-1 for isopentenyl diphosphate (pH 8.0, 30°C, cosubstrate: geranylgeranyl diphosphate); 21 s-1 for geranylgeranyl diphosphate (pH 8.0, 30°C); 29.7 s-1 for farnesyl diphosphate (pH 8.0, 30°C)
kcat/KM: 0.0968 mM-1 s-1 for isopentenyl diphosphate (pH 8.0, 30°C, cosubstrate: farnesyl diphosphate); 0.752 mM-1 s-1 for isopentenyl diphosphate (pH 8.0, 30°C, cosubstrate: geranylgeranyl diphosphate); 5.19 mM-1 s-1 for (2E,6E)-farnesyl diphosphate (pH 8.0, 30°C); 13.1 mM-1 s-1 for geranylgeranyl diphosphate (pH 8.0, 30°C)
Subunits: dimer (2 * 46600, His6-tagged protein, calculated from sequence)
Molecular weight: 46600 Da (2 * 46600, His6-tagged protein, calculated from sequence); 108000 Da (gel filtration)
pH optimum: 8
Thermal stability: 40 °C (pH 8.0, 10 minm, stable below)
Cloning: heterologously expressed in Escherichia coli as as His6-tagged fusion protein

Hirooka, K.; Izumi, Y.; An, C.I.; Nakazawa, Y.; Fukusaki, E.; Kobayashi, A. Functional analysis of two solanesyl diphosphate synthases from Arabidopsis thaliana (2005), Biosci. Biotechnol. Biochem., 69, 592-601.
Organisms: Arabidopsis thaliana
Natural substrates and products: geranylgeranyl diphosphate + 5 isopentenyl diphosphate -> 5 diphosphate + all-trans-nonaprenyl diphosphate (At-SPS1 contributes to the biosynthesis of the ubiquinone side-chain in Arabidopsis thaliana); geranylgeranyl diphosphate + 5 isopentenyl diphosphate -> 5 diphosphate + all-trans-nonaprenyl diphosphate (At-SPS2 supplies the precursor of the plastoquinone side-chain in Arabidopsis thaliana)
Substrates and products: (2E,6E)-farnesyl diphosphate + 6 isopentenyl diphosphate -> 6 diphosphate + all-trans-nonaprenyl diphosphate (At-SPS2 prefers geranylgeranyl diphosphate to farnesyl diphosphate as the allylic substrate; product: the main product is nonaprenyl diphosphate, considerable amounts of intermediates, such as geranylgeranyl diphosphate are formed); geranylgeranyl diphosphate + 5 isopentenyl diphosphate -> 5 diphosphate + all-trans-nonaprenyl diphosphate (At-SPS2 prefers geranylgeranyl diphosphate to farnesyl diphosphate as the allylic substrate; product: a large amount of nonaprenyl diphosphate is formed); no activity with dimethylallyl diphosphate and geranyl diphosphate, recombinant His6-tagged At-SPS2 fusion protein and truncated from of At-SPS2 (At-SPS2DELTA, in which the 30 N-terminal residues of the putative signal-peptide are removed and, instead the His6 tag is attached to the N-terminus)
KM: 0.000565 mM for geranylgeranyl diphosphate (pH 8.0, 30°C, His6-tagged At-SPS2 fusion protein); 0.000843 mM for geranylgeranyl diphosphate (pH 8.0, 30°C, truncated from of At-SPS2 (At-SPS2DELTA, in which the 30 N-terminal residues of the putative signal-peptide are removed and, instead the His6 tag is attached to the N-terminus), truncated from of At-SPS2 (At-SPS2DELTA, in which the 30 N-terminal residues of the putative signal-peptide are removed and, instead the His6 tag is attached to the N-terminus)); 0.00512 mM for farnesyl diphosphate (pH 8.0, 30°C, His6-tagged At-SPS2 fusion protein); 0.00689 mM for (2E,6E)-farnesyl diphosphate (pH 8.0, 30°C, truncated from of At-SPS2 (At-SPS2DELTA, in which the 30 N-terminal residues of the putative signal-peptide are removed and, instead the His6 tag is attached to the N-terminus)); 0.0289 mM for isopentenyl diphosphate (pH 8.0, 30°C, cosubstrate: geranylgeranyl diphosphate, truncated from of At-SPS2 (At-SPS2DELTA, in which the 30 N-terminal residues of the putative signal-peptide are removed and, instead the His6 tag is attached to the N-terminus)); 0.0377 mM for isopentenyl diphosphate (pH 8.0, 30°C, cosubstrate: geranylgeranyl diphosphate, His6-tagged At-SPS2 fusion protein); 0.182 mM for isopentenyl diphosphate (pH 8.0, 30°C, cosubstrate: farnesyl diphosphate, truncated from of At-SPS2 (At-SPS2DELTA, in which the 30 N-terminal residues of the putative signal-peptide are removed and, instead the His6 tag is attached to the N-terminus)); 0.248 mM for isopentenyl diphosphate (pH 8.0, 30°C, cosubstrate: farnesyl diphosphate, His6-tagged At-SPS2 fusion protein)
kcat: 1.72 s-1 for isopentenyl diphosphate (pH 8.0, 30°C, cosubstrate: geranylgeranyl diphosphate, truncated from of At-SPS2 (At-SPS2DELTA, in which the 30 N-terminal residues of the putative signal-peptide are removed and, instead the His6 tag is attached to the N-terminus)); 2.33 s-1 for geranylgeranyl diphosphate (pH 8.0, 30°C, truncated from of At-SPS2 (At-SPS2DELTA, in which the 30 N-terminal residues of the putative signal-peptide are removed and, instead the His6 tag is attached to the N-terminus), truncated from of At-SPS2 (At-SPS2DELTA, in which the 30 N-terminal residues of the putative signal-peptide are removed and, instead the His6 tag is attached to the N-terminus)); 2.83 s-1 for isopentenyl diphosphate (pH 8.0, 30°C, cosubstrate: farnesyl diphosphate, truncated from of At-SPS2 (At-SPS2DELTA, in which the 30 N-terminal residues of the putative signal-peptide are removed and, instead the His6 tag is attached to the N-terminus)); 3.77 s-1 for (2E,6E)-farnesyl diphosphate (pH 8.0, 30°C, truncated from of At-SPS2 (At-SPS2DELTA, in which the 30 N-terminal residues of the putative signal-peptide are removed and, instead the His6 tag is attached to the N-terminus))
kcat/KM: 15.5 mM-1 s-1 for isopentenyl diphosphate (pH 8.0, 30°C, cosubstrate: farnesyl diphosphate, truncated from of At-SPS2 (At-SPS2DELTA, in which the 30 N-terminal residues of the putative signal-peptide are removed and, instead the His6 tag is attached to the N-terminus)); 547 mM-1 s-1 for (2E,6E)-farnesyl diphosphate (pH 8.0, 30°C, truncated from of At-SPS2 (At-SPS2DELTA, in which the 30 N-terminal residues of the putative signal-peptide are removed and, instead the His6 tag is attached to the N-terminus)); 595 mM-1 s-1 for isopentenyl diphosphate (pH 8.0, 30°C, cosubstrate: geranylgeranyl diphosphate, truncated from of At-SPS2 (At-SPS2DELTA, in which the 30 N-terminal residues of the putative signal-peptide are removed and, instead the His6 tag is attached to the N-terminus)); 2770 mM-1 s-1 for geranylgeranyl diphosphate (pH 8.0, 30°C, truncated from of At-SPS2 (At-SPS2DELTA, in which the 30 N-terminal residues of the putative signal-peptide are removed and, instead the His6 tag is attached to the N-terminus), truncated from of At-SPS2 (At-SPS2DELTA, in which the 30 N-terminal residues of the putative signal-peptide are removed and, instead the His6 tag is attached to the N-terminus))
Localisation: chloroplast (At-SPS2 is transported into chloroplasts); endoplasmic reticulum (At-SPS1)
Source tissue: leaf (mRNA level is 11fold higher in leaf than in root); leaf (mRNA level is 5fold higher in leaf than in root); root (mRNA level is 11fold higher in leaf than in root); root (mRNA level is 5fold higher in leaf than in root)
Subunits: x * 46044, calculated from sequence
Molecular weight: 46044 Da (x * 46044, calculated from sequence)
Cloning: expression in Escherichia coli, His6-tagged At-SPS2 fusion protein and the truncated from of At-SPS2 (At-SPS2DELTA, in which the 30 N-terminal residues of the putative signal-peptide are removed and, instead the His6 tag is attached to the N-terminus)
Purification: recombinant His6-tagged At-SPS2 fusion protein partially purified to about 10% purity, truncated from of At-SPS2 (At-SPS2DELTA, in which the 30 N-terminal residues of the putative signal-peptide are removed and, instead the His6 tag is attached to the N-terminus) is purified to about 90% purity

Jun, L.; Saiki, R.; Tatsumi, K.; Nakagawa, T.; Kawamukai, M. Identification and subcellular localization of two solanesyl diphosphate synthases from Arabidopsis thaliana (2004), Plant Cell Physiol., 45, 1882-1888.
Organisms: Arabidopsis thaliana
Natural substrates and products: geranylgeranyl diphosphate + 5 isopentenyl diphosphate -> 5 diphosphate + all-trans-nonaprenyl diphosphate (At-SPS1 contributes to the biosynthesis of the plastoquinone side-chain in Arabidopsis thaliana); geranylgeranyl diphosphate + 5 isopentenyl diphosphate -> 5 diphosphate + all-trans-nonaprenyl diphosphate (At-SPS1 contributes to the biosynthesis of the ubiquinone side-chain in Arabidopsis thaliana)
Localisation: chloroplast; endoplasmic reticulum
Cloning: heterologous expression of either SPS1 allows the generation of UQ-9 in a decaprenyl diphosphate synthase-defective strain of fission yeast and also in wild-type Escherichia coli; heterologous expression of SPS1 allows the generation of UQ-9 in a decaprenyl diphosphate synthase-defective strain of fission yeast and also in wild-type Escherichia coli

Ferella, M.; Montalvetti, A.; Rohloff, P.; Miranda, K.; Fang, J.; Reina, S.; Kawamukai, M.; Bua, J.; Nilsson, D.; Pravia, C.; Katzin, A.; Cassera, M.B.; Aslund, L.; Andersson, B.; Docampo, R.; Bontempi, E.J. A solanesyl-diphosphate synthase localizes in glycosomes of Trypanosoma cruzi (2006), J. Biol. Chem., 281, 39339-39348.
Organisms: Trypanosoma cruzi
Natural substrates and products: geranylgeranyl diphosphate + 5 isopentenyl diphosphate -> 5 diphosphate + all-trans-nonaprenyl diphosphate (the enzyme is involved in synthesis of ubiquinone-9)
Substrates and products: (2E,6E)-farnesyl diphosphate + 6 isopentenyl diphosphate -> 6 diphosphate + all-trans-nonaprenyl diphosphate; dimethylallyl diphosphate + 8 isopentenyl diphosphate -> 8 diphosphate + all-trans-nonaprenyl diphosphate (low activity); geranyl diphosphate + 7 isopentenyl diphosphate -> 7 diphosphate + all-trans-nonaprenyl diphosphate; geranylgeranyl diphosphate + 5 isopentenyl diphosphate -> 5 diphosphate + all-trans-nonaprenyl diphosphate (geranylgeranyl diphosphate is the preferred allylic substrate)
Metals and ions: Mg2+ (optimal level of activity obtained at 0.5-1 mM. No activation by Mn2+)
KM: 0.00459 mM for farnesyl diphosphate (pH 7.4, 37°C); 0.00707 mM for geranylgeranyl diphosphate (pH 7.4, 37°C); 0.0192 mM for isopentenyl diphosphate (pH 7.4, 37°C, cosubstrate: geranyl diphosphate); 0.0243 mM for isopentenyl diphosphate (pH 7.4, 37°C, cosubstrate: geranylgeranyl diphosphate); 0.0307 mM for isopentenyl diphosphate (pH 7.4, 37°C, cosubstrate: farnesyl diphosphate); 0.0548 mM for geranyl diphosphate (pH 7.4, 37°C)
kcat: 0.032 s-1 for (2E,6E)-farnesyl diphosphate (pH 7.4, 37°C); 0.043 s-1 for isopentenyl diphosphate (pH 7.4, 37°C, cosubstrate: farnesyl diphosphate); 0.065 s-1 for geranyl diphosphate (pH 7.4, 37°C); 0.087 s-1 for geranylgeranyl diphosphate (pH 7.4, 37°C); 0.131 s-1 for isopentenyl diphosphate (pH 7.4, 37°C, cosubstrate: geranyl diphosphate); 0.217 s-1 for isopentenyl diphosphate (pH 7.4, 37°C, cosubstrate: geranylgeranyl diphosphate)
kcat/KM: 0.00119 mM-1 s-1 for geranyl diphosphate (pH 7.4, 37°C); 0.0014 mM-1 s-1 for isopentenyl diphosphate (pH 7.4, 37°C, cosubstrate: farnesyl diphosphate); 0.00685 mM-1 s-1 for isopentenyl diphosphate (pH 7.4, 37°C, cosubstrate: geranyl diphosphate); 0.00701 mM-1 s-1 for (2E,6E)-farnesyl diphosphate (pH 7.4, 37°C); 0.00893 mM-1 s-1 for isopentenyl diphosphate (pH 7.4, 37°C, cosubstrate: geranylgeranyl diphosphate); 0.012 mM-1 s-1 for geranylgeranyl diphosphate (pH 7.4, 37°C)
Localisation: glycosome
Source tissue: epimastigote
Subunits: x * 39000, calculated from sequence
Molecular weight: 39000 Da (x * 39000, calculated from sequence)
pI: 6.01 (calculated from sequence)
Cloning: expression of TcSPPS is able to complement an Escherichia coli ispB mutant

Phatthiya, A.; Takahashi, S.; Chareonthiphakorn, N.; Koyama, T.; Wititsuwannakul, D.; Wititsuwannakul, R. Cloning and expression of the gene encoding solanesyl diphosphate synthase from Hevea brasiliensis (2007), Plant Sci., 172, 824-831.
Organisms: Hevea brasiliensis
Substrates and products: (2E,6E)-farnesyl diphosphate + 6 isopentenyl diphosphate -> 6 diphosphate + nonaprenyl diphosphate (17% of the activity with geranylgeranyl diphosphate); geranyl diphosphate + 7 isopentenyl diphosphate -> 7 diphosphate + all-trans-nonaprenyl diphosphate (39% of the activity with geranylgeranyl diphosphate); geranylgeranyl diphosphate + 5 isopentenyl diphosphate -> 5 diphosphate + all-trans-nonaprenyl diphosphate (geranylgeranyl diphosphate is the preferred allylic substrate)
Source tissue: latex (high activity); leaf; root (low activity); stem (young)
Subunits: x * 60000, His-tagged fusion protein, SDS-PAGE
Molecular weight: 60000 Da (x * 60000, His-tagged fusion protein, SDS-PAGE)
Cloning: expression in Escherichia coli

Jones, M.; Perez-Fons, L.; Robertson, F.; Bramley, P.; Fraser, P. Functional characterization of long-chain prenyl diphosphate synthases from tomato (2013), Biochem. J., 449, 729-740.
Organisms: Solanum lycopersicum
Substrates and products: geranylgeranyl diphosphate + 5 isopentenyl diphosphate -> 5 diphosphate + all-trans-nonaprenyl diphosphate (enzyme SlSPS extends the prenyl chain length of the endogenous ubiquinone to nine isoprene units)
Function: malfunction (plants silenced for SlSPS are photobleached and accumulate phytoene); metabolism (requirement for two long-chain prenyl diphosphate synthases in the tomato, i.e. SlSPS and SlDPS, a decaprenyl diphosphate synthase, EC 2.5.1.86); physiological function (enzyme SlSPS is necessary for normal chloroplast structure and function)
Localisation: chloroplast; solanesyl diphosphate synthase is targeted to the plastid and both solanesol and plastoquinone are associated with thylakoid membranes
Variants: virus-induced gene silencing. The gene SlSPS is not able to complement silencing of gene SlDPS, encoding a decaprenyl diphosphate synthase, EC 2.5.1.86
Cloning: gene SlSPS, recombinant expression in Escherichia coli. In planta, constitutive overexpression of SlSPS elevates the plastoquinone content of immature tobacco leaves

Lai, D.H.; Bontempi, E.J.; Lukes, J. Trypanosoma brucei solanesyl-diphosphate synthase localizes to the mitochondrion (2012), Mol. Biochem. Parasitol., 183, 189-192.
Organisms: Trypanosoma brucei
Localisation: mitochondrion (sole localization)
Subunits: x * 39200, calculated
Molecular weight: 39200 Da (x * 39200, calculated)

Lai, D.H.; Poropat, E.; Pravia, C.; Landoni, M.; Couto, A.S.; Rojo, F.G.; Fuchs, A.G.; Dubin, M.; Elingold, I.; Rodriguez, J.B.; Ferella, M.; Esteva, M.I.; Bontempi, E.J.; Lukes, J. Solanesyl diphosphate synthase, an enzyme of the ubiquinone synthetic pathway, is required throughout the life cycle of Trypanosoma brucei (2014), Eukaryot. Cell, 13, 320-328.
Organisms: Trypanosoma brucei
Inhibitors (-): 1-[(n-oct-1-ylamino)ethyl] 1,1-bisphosphonic acid (strong enzyme inhibitor)
Function: malfunction (RNAi-mediated depletion of TbSPPS leads to severe growth inhibition. Ablation of TbSPPS by RNAi will decrease the function of the glycerol-3-phosphate shuttle, which is cured by application of glycerol. The viability of the BSF cells is compromised upon RNAi induction, phenotype overview. Addition of ubiquinone to the medium alleviates the effect of RNAi-mediated depletion of TbSPPS); physiological function (solanesyl diphosphate synthase is an enzyme of the ubiquinone synthetic pathway required throughout the life cycle of Trypanosoma brucei)
Source tissue: bloodstream form; in the parental 29-13 cells, enzyme TbSPPS is abundantly transcribed
Variants: inhibition of TbSPPS expression by RNAi, inducible by tetracycline, causes effects of TbSPPS RNAi onmRNAand protein levels in the procyclic stage, viability of the BSF cells is also compromised upon RNAi induction, phenotype
Subunits: x * 39200, about, sequence calculation
Molecular weight: 39200 Da (x * 39200, about, sequence calculation)
pI: 6.12 (sequence calculation)

Block, A.; Fristedt, R.; Rogers, S.; Kumar, J.; Barnes, B.; Barnes, J.; Elowsky, C.G.; Wamboldt, Y.; Mackenzie, S.A.; Redding, K.; Merchant, S.S.; Basset, G.J. Functional modeling identifies paralogous solanesyl-diphosphate synthases that assemble the side chain of plastoquinone-9 in plastids (2013), J. Biol. Chem., 288, 27594-27606.
Organisms: Arabidopsis thaliana
Natural substrates and products: geranylgeranyl diphosphate + 5 isopentenyl diphosphate -> 5 diphosphate + all-trans-nonaprenyl diphosphate
Function: evolution (co-expression network of the Arabidopsis thaliana solanesyl-diphosphate synthase family); malfunction (in contrast to other plastochromanol-8 biosynthetic mutants, neither the single atsps knock-outs nor the atsps1 atsps2 double knock-out display any defects in tocopherols accumulation or germination); malfunction (leaves of the atsps2 knock-out are devoid of plastochromanol-8 and display severe losses of both non-photoactive and photoactive plastoquinone-9, resulting in near complete photoinhibition at high light intensity. The photoinhibition is paralleled by significant damage to photosystem II but not to photosystem I. In contrast to other plastochromanol-8 biosynthetic mutants, neither the single atsps knock-outs nor the atsps1 atsps2 double knock-out display any defects in tocopherols accumulation or germination); physiological function (plastid isoforms of solanesyl-diphosphate synthase catalyze the elongation of the prenyl side chain involved in the plastoquinone-9 and plastochromanol-8 biosynthesis, plastochromanol-8 originates from a subfraction of the non-photoactive pool of plastoquinone-9)
Localisation: chloroplast; endoplasmic reticulum
Variants: construction of a T-DNA insertion mutant SALK_064292 from gene At1g17050 encoding AtSPS2; construction of a T-DNA insertion mutant SALK_126948 from gene At1g78510 encoding AtSPS1
Cloning: gene AtSPS1, phylogenetic analysis, recombinant expression of N-terminally GST-tagged enzyme in Nicotiana benthamiana epidermis cell endoplasmic reticulum using Agrobacterium tumefaciens strain C58C1 for transfection; gene AtSPS2, phylogenetic analysis, recombinant expression of N-terminally GST-tagged enzyme in Nicotiana benthamiana leaf chloroplasts using Agrobacterium tumefaciens strain C58C1 for transfection

Yan, N.; Liu, Y.; Gong, D.; Du, Y.; Zhang, H.; Zhang, Z. Solanesol: a review of its resources, derivatives, bioactivities, medicinal applications, and biosynthesis (2015), Phytochem. Rev., 14, 403-417.
Organisms: Arabidopsis thaliana, Solanum lycopersicum
Natural substrates and products: geranylgeranyl diphosphate + 5 isopentenyl diphosphate -> 5 diphosphate + all-trans-nonaprenyl diphosphate [Arabidopsis thaliana]
Substrates and products: geranylgeranyl diphosphate + 5 isopentenyl diphosphate -> 5 diphosphate + all-trans-nonaprenyl diphosphate (enzyme SlSPS extends the prenyl chain length of the endogenous ubiquinone to nine isoprene units) [Solanum lycopersicum]
Function: malfunction (knockout of genes AtSPS1 and AtSPS2 causes a reduction in plastoquinone-9 content in leaves, and the leaves exhibit light suppression of photosynthetic system II under high-intensity light) [Arabidopsis thaliana]; malfunction (plants silenced for SlSPS are photobleached and accumulate phytoene) [Solanum lycopersicum]; metabolism (requirement for two long-chain prenyl diphosphate synthases in the tomato, i.e. SlSPS and SlDPS, a decaprenyl diphosphate synthase, EC 2.5.1.86) [Solanum lycopersicum]; physiological function (enzyme SlSPS is necessary for normal chloroplast structure and function) [Solanum lycopersicum]; physiological function (solanesyl diphosphate synthase, Sps, is a key enzyme in the metabolic pathways of solanesol and plastoquinone biosynthesis) [Solanum lycopersicum, Arabidopsis thaliana]
Localisation: chloroplast [Solanum lycopersicum, Arabidopsis thaliana]; endoplasmic reticulum [Arabidopsis thaliana]
Source tissue: fruit [Arabidopsis thaliana]; leaf [Arabidopsis thaliana]; stem [Arabidopsis thaliana]
Cloning: gene SlSPS, constitutive overexpression of SlSPS in immature tobacco leaves elevates the plastoquinone content in the leaves [Solanum lycopersicum]

Kim, E.H.; Lee, Y.; Kim, H.U. Fibrillin 5 is essential for plastoquinone-9 biosynthesis by binding to solanesyl diphosphate synthases in Arabidopsis (2015), Plant Cell, 27, 2956-2971.
Organisms: Arabidopsis thaliana, Arabidopsis thaliana Col-0
Activators (+): fibrillin 5B (FBN5-B, fibrillin 5B specifically interacts with solanesyl diphosphate synthase 1, which biosynthesize the solanesyl moiety of plastoquinone-9. Plants containing defective FBN5-B accumulate less plastoquinone-9 and its cyclized product, plastochromanol-8, but the levels of tocopherols are not affected. Homozygous mutations in FBN5 are seedling-lethal. FBN5-B is required for PQ-9 biosynthesis through its interaction with enzyme SPS. FBN5 binding to the hydrophobic solanesyl moiety, which is generated by SPS1, in FBN5 B/SPS homodimeric complexes stimulates the enzyme activity of SPS1) [Arabidopsis thaliana]; fibrillin 5B (FBN5-B, fibrillin 5B specifically interacts with solanesyl diphosphate synthase 2, which biosynthesize the solanesyl moiety of plastoquinone-9. Plants containing defective FBN5-B accumulate less plastoquinone-9 and its cyclized product, plastochromanol-8, but the levels of tocopherols are not affected. Homozygous mutations in FBN5 are seedling-lethal. FBN5-B is required for PQ-9 biosynthesis through its interaction with enzyme SPS. FBN5 binding to the hydrophobic solanesyl moiety, which is generated by SPS2, in FBN5 B/SPS homodimeric complexes stimulates the enzyme activity of SPS2) [Arabidopsis thaliana]
Function: metabolism (FBN5-B is required for plastoquinone-9 biosynthesis through its interaction with enzyme SPS) [Arabidopsis thaliana]; metabolism (the enzyme is involved in the biosynthesis of solanesyl diphosphate and plastoquinone-9) [Arabidopsis thaliana]; metabolism (the enzyme is involved in the biosynthesis of solanesyl diphosphate and plastoquinone-9. FBN5-B is required for plastoquinone-9 biosynthesis through its interaction with enzyme SPS) [Arabidopsis thaliana]
Localisation: chloroplast [Arabidopsis thaliana]

Ksas, B.; Becuwe, N.; Chevalier, A.; Havaux, M. Plant tolerance to excess light energy and photooxidative damage relies on plastoquinone biosynthesis (2015), Sci. Rep., 5, 10919.
Organisms: Arabidopsis thaliana, Arabidopsis thaliana Col-0
Function: physiological function (Arabidopsis thaliana SPS1-overexpressing lines are much more resistant to photooxidative stress than the wild-type, showing marked decreases in leaf bleaching, lipid peroxidation and PSII photoinhibition under excess light. Comparison of the SPS1 overexpressors with other prenyl quinone mutants indicates that the enhanced phototolerance of the former plants is directly related to their increased capacities for plastoquinone-9 biosynthesis, phenotype, overview) [Arabidopsis thaliana]
Source tissue: leaf [Arabidopsis thaliana]
Cloning: gene AtSPS1, overexpressing of the plastoquinone-9 biosynthesis gene SPS1 in Arabidopsis thaliana generating plants that specifically accumulate plastoquinone-9 and its derivative plastochromanol-8 [Arabidopsis thaliana]

Kim, E.H.; Lee, D.W.; Lee, K.R.; Jung, S.J.; Jeon, J.S.; Kim, H.U. Conserved function of fibrillin5 in the plastoquinone-9 biosynthetic pathway in Arabidopsis and rice (2017), Front. Plant Sci., 8, 1197 .
Organisms: Arabidopsis thaliana
Natural substrates and products: dimethylallyl diphosphate + 8 isopentenyl diphosphate -> 8 diphosphate + all-trans-nonaprenyl diphosphate; geranylgeranyl diphosphate + 5 isopentenyl diphosphate -> 5 diphosphate + all-trans-nonaprenyl diphosphate
Function: metabolism (the enzyme interacts with the plastid lipid binding protein fibrillin5 for synthesis of the solanesyl diphosphate tail in plastoquinone-9)
Localisation: chloroplast
Subunits: homodimer

Kahlau, S.; Schroeder, F.; Freigang, J.; Laber, B.; Lange, G.; Passon, D.; Kleessen, S.; Lohse, M.; Schulz, A.; von Koskull-Doering, P.; Klie, S.; Gille, S. Aclonifen targets solanesyl diphosphate synthase, representing a novel mode of action for herbicides (2020), Pest Manag. Sci., 76, 3377-3388 .
Organisms: Arabidopsis thaliana
Natural substrates and products: geranylgeranyl diphosphate + 5 isopentenyl diphosphate -> 5 diphosphate + all-trans-nonaprenyl diphosphate
Inhibitors (-): aclonifen
Localisation: chloroplast

Enzyme: EC 2.5.1.85: all-trans-nonaprenyl diphosphate synthase [geranylgeranyl-diphosphate specific].
Class: Transferases > Transferring alkyl or aryl groups, other than methyl groups > Transferring alkyl or aryl groups, other than methyl groups (only sub-subclass identified to date)
Synonyms: At-SPS1, At-SPS2, HbSDS, solanesyl diphosphate synthase, solanesyl-diphosphate synthase, SPPS, SPS1, Sps2, TCSPPS
BRENDA pathways: isoprenoid biosynthesis
KEGG pathways: Biosynthesis of secondary metabolites; Terpenoid backbone biosynthesis
MetaCyc pathways: nonaprenyl diphosphate biosynthesis II
Hirooka 2003, Protein: SPS1 (Q8S948)
Hirooka 2003, Names used: At-SPS1
Hirooka 2005, Protein: SPS2 (Q76FS5), SPS1 (Q8S948)
Hirooka 2005, Names used: At-SPS1; At-SPS2
Jun 2004, Protein: SPS2 (Q76FS5), SPS1 (Q8S948)
Jun 2004, Names used: solanesyl diphosphate synthase; SPS1; Sps2
Ferella 2006, Protein: Q964Q8
Ferella 2006, Names used: solanesyl-diphosphate synthase; SPPS; TCSPPS
Phatthiya 2007, Names used: HbSDS
Jones 2013, Protein: gene SlSPS
Jones 2013, Names used: long-chain prenyl diphosphate synthase; SlSPS; solanesyl diphosphate synthase
Lai 2012, Protein: Tb09.160.4300 (Q38EX7) (putative)
Lai 2012, Names used: SPPS
Lai 2014, Protein: Tb09.160.4300 (Q38EX7) (strains 29-13 and TREU927/4, single gene Tb09.160.4300, identical in both strains)
Lai 2014, Names used: long-chain solanesyl diphosphate synthase; solanesyl diphosphate synthase; TbSPPS
Block 2013, Protein: SPS2 (Q76FS5), SPS1 (Q8S948) (SPS2 (Q76FS5): gene AtSPS2; SPS1 (Q8S948): gene AtSPS1)
Block 2013, Names used: AtSPS1; AtSPS2; solanesyl-diphosphate synthase
Yan 2015, Protein: SPS2 (Q76FS5), SPS1 (Q8S948) (SPS2 (Q76FS5): gene AtSPS2; SPS1 (Q8S948): gene AtSPS1) [Arabidopsis thaliana]; gene SlSPS [Solanum lycopersicum]
Yan 2015, Names used: AtSPS1 [Arabidopsis thaliana]; AtSPS2 [Arabidopsis thaliana]; long-chain prenyl diphosphate synthase [Solanum lycopersicum]; SlSPS [Solanum lycopersicum]; solanesyl diphosphate synthase [Solanum lycopersicum, Arabidopsis thaliana]
Kim 2015, Protein: SPS2 (Q76FS5), SPS1 (Q8S948) (SPS2 (Q76FS5): gene AtSPS2; SPS1 (Q8S948): gene AtSPS1) [Arabidopsis thaliana, Arabidopsis thaliana Col-0]
Kim 2015, Names used: AtSPS1 [Arabidopsis thaliana]; AtSPS2 [Arabidopsis thaliana]; solanesyl diphosphate synthase [Arabidopsis thaliana]
Ksas 2015, Protein: SPS1 (Q8S948) (gene AtSPS1) [Arabidopsis thaliana, Arabidopsis thaliana Col-0]
Ksas 2015, Names used: AtSPS1 [Arabidopsis thaliana]; solanesyl-diphosphate synthase 1 [Arabidopsis thaliana]
Kim 2017, Protein: SPS2 (Q76FS5), SPS1 (Q8S948) (SPS2 (Q76FS5): ecotype Col-0; SPS1 (Q8S948): ecotype Col-0)
Kim 2017, Names used: solanesyl diphosphate synthase; SPS1 (isoform); Sps2 (isoform)
Kahlau 2020, Protein: SPS2 (Q76FS5), SPS1 (Q8S948) (SPS2 (Q76FS5): ecotype Col-0; SPS1 (Q8S948): ecotype Col-0)
Kahlau 2020, Names used: solanesyl diphosphate synthase; SPS1 (isoform); Sps2 (isoform)